MNXR108942: (15S)-15-hydroxy-5,8,11-cis-13-trans-icosatetraenoate:NADP+ 15-oxidoreductase

Reaction: H(+) + 15-oxo-(5Z,8Z,11Z,13E)-eicosatetraenoate + NADPH = (15S)-hydroxy-(5Z,8Z,11Z,13E)-eicosatetraenoate + NADP(+)
Mass and charge balanced.
Compounds:
- H(+) (MNXM1; mnx:PROTON), H, charge 1, SMILES [H+]
- 15-oxo-(5Z,8Z,11Z,13E)-eicosatetraenoate (MNXM2458; chebi:57410), C20H29O3, charge -1, SMILES CCCCCC(=O)/C=C/C=C\C/C=C\C/C=C\CCCC(=O)[O-]
- NADPH (MNXM738702; chebi:57783), C21H26N7O17P3, charge -4, SMILES NC(=O)C1=CN([C@@H]2O[C@H](COP(=O)([O-])OP(=O)([O-])OC[C@H]3O[C@@H](N4C=NC5=C4N=CN=C5N)[C@H](OP(=O)([O-])[O-])[C@@H]3O)[C@@H](O)[C@H]2O)C=CC1
- (15S)-hydroxy-(5Z,8Z,11Z,13E)-eicosatetraenoate (MNXM2059; chebi:57409), C20H31O3, charge -1, SMILES CCCCC[C@H](O)/C=C/C=C\C/C=C\C/C=C\CCCC(=O)[O-]
- NADP(+) (MNXM5; chebi:58349), C21H25N7O17P3, charge -3, SMILES NC(=O)C1=CC=C[N+]([C@@H]2O[C@H](COP(=O)([O-])OP(=O)([O-])OC[C@H]3O[C@@H](N4C=NC5=C4N=CN=C5N)[C@H](OP(=O)([O-])[O-])[C@@H]3O)[C@@H](O)[C@H]2O)=C1
EC numbers: 1.1.1.232 (15-hydroxyicosatetraenoate dehydrogenase)

The same reaction in each source database:
- KEGG R04518 ((15S)-15-hydroxy-5,8,11-cis-13-trans-icosatetraenoate:NADP+ 15-oxidoreductase): (15S)-15-Hydroxy-5,8,11-cis-13-trans-eicosatetraenoate + NADP+ <=> 15-OxoETE + NADPH + H+
- Rhea 23264: (15S)-hydroxy-(5Z,8Z,11Z,13E)-eicosatetraenoate + NADP(+) = 15-oxo-(5Z,8Z,11Z,13E)-eicosatetraenoate + NADPH + H(+)
- ModelSEED rxn03113 ((15S)-15-Hydroxy-5,8,11-cis-13-trans-icosatetraenoate:NADP+ 15-oxidoreductase; (15S)-15-Hydroxy-5,8,11-cis-13-trans-icosatetraenoate:NADP+; (15S)-15-hydroxy-5,8,11-cis-13-trans-icosatetraenoate:NAD(P)+ 15-oxidoreductase; 15-hydroxyeicosatetraenoate dehydrogenase; 15-hydroxyicosatetraenoate dehydrogenase; 15-oxidoreductase; R04518): NADP + 15(S)-HETE = NADPH + H+ + 15-OxoETE
- VMH HMR_0989: Nicotinamide adenine dinucleotide phosphate + 15S-Hydroxy-5Z,8Z,11Z,13E-Eicosatetraenoic Acid => h + Nicotinamide adenine dinucleotide phosphate - reduced + 15-KETE
